L-ascorbate degradation in Escherichia coli (strain ATCC 8739 / DSM 1576 / NBRC 3972 / NCIMB 8545 / WDCM 00012 / Crooks)

Class: Cofactor degradation

Sub-pathway: D-xylulose 5-phosphate from L-ascorbate
Step 1 of 4: Probable L-ascorbate-6-phosphate lactonase UlaG, gene ulaG (EcolC_3821), UniProt B1IT14, EC 3.1.1.-
  L-ascorbate 6-phosphate + H2O = 3-dehydro-L-gulonate 6-phosphate [RHEA:28803]
  Cofactors: a divalent metal cation
  Location: Cytoplasm
  Evidence for the pathway: by sequence model
Step 2 of 4: 3-keto-L-gulonate-6-phosphate decarboxylase UlaD, gene ulaD (EcolC_3817), UniProt B1IT10, EC 4.1.1.85
  3-dehydro-L-gulonate 6-phosphate + H(+) = L-xylulose 5-phosphate + CO2 [RHEA:14353]
  Cofactors: Mg(2+)
  Function: Catalyzes the decarboxylation of 3-keto-L-gulonate-6-P into L-xylulose-5-P. Is involved in the anaerobic L-ascorbate utilization.
  Evidence for the pathway: by sequence model
Step 3 of 4: L-ribulose-5-phosphate 3-epimerase UlaE, gene ulaE (EcolC_3816), UniProt B1IT09, EC 5.1.3.22
  L-ribulose 5-phosphate = L-xylulose 5-phosphate [RHEA:18497]
  Function: Catalyzes the isomerization of L-xylulose-5-phosphate to L-ribulose-5-phosphate. Is involved in the anaerobic L-ascorbate utilization.
  Evidence for the pathway: by sequence model
Step 4 of 4: L-ribulose-5-phosphate 4-epimerase UlaF, gene ulaF (EcolC_3815), UniProt B1IT08, EC 5.1.3.4
  L-ribulose 5-phosphate = D-xylulose 5-phosphate [RHEA:22368]
  Cofactors: Zn(2+)
  Function: Catalyzes the isomerization of L-ribulose 5-phosphate to D-xylulose 5-phosphate. Is involved in the anaerobic L-ascorbate utilization.
  Evidence for the pathway: by sequence model
